Caption: Viral CD8+ T cell evasion. ① Infected DC entering lymph nodes pass virus to B cells. They also secrete viral evasins: M1, M3, and M4 (). EBV and KSHV secrete their own evasin sets. M1 promotes an expansion of Vβ4+CD8+ T cells (). M4 promotes lymphoid colonization (,). M3 binds chemokines () to evade CD8+ T cells () and can provide bystander protection (). Thus, lytically infected DC create an evasive milieu for latently infected B cell proliferation. K3 degrades MHC class I heavy chains () and the associated peptide transporter (), further protecting infected DC against CD8+ T cells () and promoting B cell proliferation (). ② Infected B cells make ORF73, which maintains the viral episome, and M2, which like the EBV LMP-2 and KSHV K1 mimics antigen receptor signaling (). Like EBNA-1, ORF73 minimizes its entry into the MHC class I presentation pathway and bypassing this evasion terminates lymphoid infection at an early stage (). Linking a well-presented epitope to M2 also attenuates infection (). KSHV, Kaposi's sarcoma-associated herpesvirus.
Paper: Immune Control of γ-Herpesviruses. Philip G. Stevenson. Viral Immunol.  April 2020;33(3):225-232. PMC7185333, F2
Pathway figure: Viral CD8+ T cell evasion
